CA2 (carbonic anhydrase II)
Signalling relations curated in SPIKE. Organism: Homo sapiens.

Interacts with: HSPD1 (IP) [PMID 16189514]; ANKZF1 (Y2H) [PMID 16169070, 17145710]; DISP3 (Y2H) [PMID 16169070, 17145710]; SLC9A1 (IP) [PMID 16189514]; SLC4A8 (IP) [PMID 16189514]